Protein Synthesis: Proline
Source: PathBank, through Pathway Commons. Organism: Homo sapiens.
These relations were computed from reaction records, so a cited paper may support only one of the underlying steps.

Binary relations derived from the pathway's reactions:
L-proline is consumed under control of EPRS1.
L-proline is used to produce adenosine 5'-monophosphate [PMID 911815, 1874447, 1998498, 2176490, 2785919, 3170595 and 23 more].
EPRS1 controls production of adenosine 5'-monophosphate.
Found in complexes with one another: FAU, RACK1, RPL10, RPL10A, RPL11, RPL12, RPL13, RPL13A, RPL14, RPL15, RPL17, RPL18, RPL18A, RPL19, RPL21, RPL22, RPL23, RPL23A, RPL24, RPL26, RPL27, RPL27A, RPL28, RPL29, RPL3, RPL30, RPL31, RPL32, RPL34, RPL35, RPL35A, RPL36, RPL36A, RPL37, RPL37A, RPL38, RPL39, RPL4, RPL41, RPL5, RPL6, RPL7, RPL7A, RPL8, RPL9, RPLP0, RPLP1, RPLP2, RPS10, RPS11, RPS12, RPS13, RPS14, RPS15, RPS15A, RPS16, RPS17, RPS18, RPS19, RPS2, RPS20, RPS21, RPS23, RPS24, RPS25, RPS26, RPS27, RPS28, RPS29, RPS3, RPS3A, RPS4X, RPS5, RPS6, RPS7, RPS8, RPS9, RPSA, UBA52 [PMID 11960984, 12777385, 14681386, 14681455, 14743216, 15883184 and 7 more].
Found in complexes with one another: FAU, RACK1, RPL10, RPL10A, RPL11, RPL12, RPL13, RPL13A, RPL14, RPL15, RPL17, RPL18, RPL18A, RPL19, RPL21, RPL22, RPL23, RPL23A, RPL24, RPL26, RPL27, RPL27A, RPL28, RPL29, RPL3, RPL30, RPL31, RPL32, RPL34, RPL35, RPL35A, RPL36, RPL36A, RPL37, RPL37A, RPL38, RPL39, RPL4, RPL41, RPL5, RPL6, RPL7, RPL7A, RPL8, RPL9P7, RPLP0, RPLP1, RPLP2, RPS10, RPS11, RPS12, RPS13, RPS14, RPS15, RPS15A, RPS16, RPS17, RPS18, RPS19, RPS2, RPS20, RPS21, RPS23, RPS24, RPS25, RPS26, RPS27, RPS28, RPS29, RPS3, RPS3A, RPS4X, RPS5, RPS6, RPS7, RPS8, RPS9, RPSA, UBA52 [PMID 12777385, 14681386, 14681455, 25901680, 26684695, 30075139 and 2 more].
Found in complexes with one another: FAU, RACK1, RPL10, RPL10A, RPL11, RPL12, RPL13, RPL13A, RPL14, RPL15, RPL17, RPL18, RPL18A, RPL19, RPL21, RPL22, RPL23, RPL23A, RPL24, RPL26, RPL27, RPL27A, RPL28, RPL29, RPL3, RPL30, RPL31, RPL32, RPL34, RPL35, RPL35A, RPL36, RPL36A, RPL37, RPL37A, RPL38, RPL39, RPL4, RPL41, RPL5, RPL6, RPL7, RPL7A, RPL8, RPL9P8, RPLP0, RPLP1, RPLP2, RPS10, RPS11, RPS12, RPS13, RPS14, RPS15, RPS15A, RPS16, RPS17, RPS18, RPS19, RPS2, RPS20, RPS21, RPS23, RPS24, RPS25, RPS26, RPS27, RPS28, RPS29, RPS3, RPS3A, RPS4X, RPS5, RPS6, RPS7, RPS8, RPS9, RPSA, UBA52 [PMID 12777385, 14681386, 14681455, 25901680, 26684695, 30075139 and 2 more].

Genes (82): EPRS1, FAU, RACK1, RPL10, RPL10A, RPL11, RPL12, RPL13, RPL13A, RPL14, RPL15, RPL17, RPL18, RPL18A, RPL19, RPL21, RPL22, RPL23, RPL23A, RPL24, RPL26, RPL27, RPL27A, RPL28, RPL29, RPL3, RPL30, RPL31, RPL32, RPL34, RPL35, RPL35A, RPL36, RPL36A, RPL37, RPL37A, RPL38, RPL39, RPL4, RPL41, RPL5, RPL6, RPL7, RPL7A, RPL8, RPL9, RPL9P7, RPL9P8, RPLP0, RPLP1, RPLP2, RPS10, RPS11, RPS12, RPS13, RPS14, RPS15, RPS15A, RPS16, RPS17, RPS18, RPS19, RPS2, RPS20, RPS21, RPS23, RPS24, RPS25, RPS26, RPS27, RPS28, RPS29, RPS3, RPS3A, RPS4X, RPS5, RPS6, RPS7, RPS8, RPS9, RPSA, UBA52
Small molecules (2): L-proline; adenosine 5'-monophosphate